Reaction: 2 ADP + 2 H2O + 2 Glutamine <-> 2 Phosphate + 2 AMP + 2 Glutamate + Adenosyl cobyrinate a,c diamide (SABIO-RK)